Data on one enzyme class from the literature (BRENDA)
Reaction: S-adenosyl-L-methionine + gibberellin a4 = S-adenosyl-L-homocysteine + methyl gibberellin A4

Varbanova, M.; Yamaguchi, S.; Yang, Y.; McKelvey, K.; Hanada, A.; Borochov, R.; Yu, F.; Jikumaru, Y.; Ross, J.; Cortes, D.; Ma, C.J.; Noel, J.P.; Mander, L.; Shulaev, V.; Kamiya, Y.; Rodermel, S.; Weiss, D.; Pichersky, E. Methylation of gibberellins by Arabidopsis GAMT1 and GAMT2 (2007), Plant Cell, 19, 32-45.
Organisms: Arabidopsis thaliana
Natural substrates and products: S-adenosyl-L-methionine + gibberellin A4 -> S-adenosyl-L-homocysteine + methyl gibberellin A4
Substrates and products: no activity with gibberelin A12 and gibberelin A19; S-adenosyl-L-methionine + gibberellin A1 -> S-adenosyl-L-homocysteine + methyl gibberellin A1 (30% of the activity compared to methylation of gibberellin A4); S-adenosyl-L-methionine + gibberellin A20 -> S-adenosyl-L-homocysteine + methyl gibberellin A20 (15% of the activity compared to methylation of gibberellin A4); S-adenosyl-L-methionine + gibberellin A3 -> S-adenosyl-L-homocysteine + methyl gibberellin A3 (45% of the activity compared to methylation of gibberellin A4); S-adenosyl-L-methionine + gibberellin A34 -> S-adenosyl-L-homocysteine + methyl gibberellin A34 (80% of the activity compared to methylation of gibberellin A4); S-adenosyl-L-methionine + gibberellin A51 -> S-adenosyl-L-homocysteine + methyl gibberellin A51 (16% of the activity compared to methylation of gibberellin A4); S-adenosyl-L-methionine + gibberellin A9 -> S-adenosyl-L-homocysteine + methyl gibberellin A9 (60% of the activity compared to methylation of gibberellin A4)
Metals and ions: not enhanced nor inhibited by K+, NH4+, Na+, Ca2+, Fe2þ, Mg2+, and Mn2+
Inhibitors (-): Cu2+ (5 mM, more than 90% inhibition); Fe3+ (5 mM, more than 90% inhibition); Zn2+ (5 mM, more than 90% inhibition)
KM: 0.0019 mM for gibberellin a9 (pH 8.0, 30°C); 0.0059 mM for gibberellin a4 (pH 8.0, 30°C)
kcat: 0.0015 s-1 for gibberellin a4 (pH 8.0, 30°C); 0.0018 s-1 for gibberellin a9 (pH 8.0, 30°C)
kcat/KM: 0.2 mM-1 s-1 for gibberellin a4 (pH 8.0, 30°C); 0.9 mM-1 s-1 for gibberellin a9 (pH 8.0, 30°C)
Function: malfunction (GAMT2 null mutant shows reduced inhibition of germination, compared with the wild type, when placed on plates containing the gibberellin biosynthesis inhibitor ancymidol); physiological function (methylation of gibberellins by the enzyme serves to deactivate gibberellins and initiate their degradation as the seeds mature)
Expression: up-regulated (expressed mainly in whole siliques, peak transcript levels from the middle until the end of silique development)
Source tissue: seed; silique
Subunits: x * 43300, calculated from sequence
Molecular weight: 43300 Da (x * 43300, calculated from sequence)
pH optimum: 8
Temperature optimum: 30 °C (assay at)
Cloning: expression in Escherichia coli, expression in Arabidopsis thaliana under the control of the 35S cauliflower mosaic virus promoter

Xing, S.; Qin, G.; Shi, Y.; Ma, Z.; Chen, Z.; Gu, H.; Qu, L. GAMT2 encodes a methyltransferase of gibberellic acid that is involved in seed maturation and germination in Arabidopsis (2007), J. Integr. Plant Biol., 49, 368-381.
Organisms: Arabidopsis thaliana, Arabidopsis thaliana ecotype Columbia-0
Natural substrates and products: the enzyme does not methylate abscisic acid [Arabidopsis thaliana, Arabidopsis thaliana ecotype Columbia-0]; S-adenosyl-L-methionine + gibberellin A3 -> O-methyl gibberellin A3 + S-adenosyl-L-homocysteine [Arabidopsis thaliana, Arabidopsis thaliana ecotype Columbia-0]
Function: malfunction (a GAMT2null mutant displays ancymidol- and abscisic acid-resistant phenotype in seed germination assay) [Arabidopsis thaliana]; physiological function (the enzyme is involved in seed maturation, germination and silique development by modulating gibberellic acid activity. Enzyme overexpression in Arabidopsis results in multiple phenotypes, including dwarfism, retarded growth, late flowering, and reduced fertility) [Arabidopsis thaliana]
Expression: down-regulated (during seed germination, the expression of the enzyme decreases until the cotyledons expand out of the seed coat) [Arabidopsis thaliana]
Source tissue: embryo (predominant expression) [Arabidopsis thaliana]; endosperm (predominant expression) [Arabidopsis thaliana]; inflorescence (low expression) [Arabidopsis thaliana]; leaf (low expression) [Arabidopsis thaliana]; no expression in stem [Arabidopsis thaliana]; root (low expression) [Arabidopsis thaliana]; silique (predominant expression) [Arabidopsis thaliana]

Lee, J.E.; Goretti, D.; Neumann, M.; Schmid, M.; You, Y. A gibberellin methyltransferase modulates the timing of floral transition at the Arabidopsis shoot meristem (2020), Physiol. Plant., 170, 474-487.
Organisms: Arabidopsis thaliana
Natural substrates and products: S-adenosyl-L-methionine + gibberellin A4 -> S-adenosyl-L-homocysteine + methyl gibberellin A4
Cofactors: S-adenosyl-L-methionine
Function: malfunction (loss of enzyme function leads to early flowering, whereas transgenic misexpression of the enzyme in specific regions around the shoot apical meristem delays flowering); physiological function (the enzyme is a repressor of flowering that may act as a buffer of gibberellic acid levels at the shoot apical meristem to help prevent premature flowering)
Expression: the enzyme expression is not regulated by LFY; up-regulated (the enzyme is significantly upregulated at the SAM during floral transition); up-regulated (the enzyme expression is strongly increased by the application of exogenous gibberellic acid)
Source tissue: floral primordium; flower; shoot apical meristem

Enzyme: EC 2.1.1.276: gibberellin A4 carboxyl methyltransferase.
Class: Transferases > Transferring one-carbon groups > Methyltransferases
Synonyms: GAMT2, gibberellin A4 O-methyltransferase
MetaCyc pathways: gibberellin inactivation II (methylation)
Varbanova 2007, Protein: GAMT2 (Q5XF78)
Varbanova 2007, Names used: GAMT2; gibberellin A4 O-methyltransferase
Xing 2007, Names used: GAMT2 [Arabidopsis thaliana]
Lee 2020, Protein: ecotype Col-0
Lee 2020, Names used: GAMT2; gibberellic acid methyltransferase 2